Relations of Homo sapiens DBF4B in Comparative Toxicogenomics Database, through Pathway Commons
This database curates links between chemicals and genes. Its gene-to-gene pairs are inferred by rule, often only because both genes are linked to the same chemical, so the cited papers may not show a direct effect.

DBF4B has its expression controlled by INS [PMID 28628672].
DBF4B is affected by 3-isobutyl-1-methyl-7H-xanthine [PMID 28628672]; CGP 52608 [PMID 28238834]; FR900359 [PMID 37730182]; N(alpha)-methyl-L-tryptophan [PMID 31054353]; Resveratrol [PMID 23557933]; acrylamide [PMID 32763439]; benzo[a]pyrene [PMID 27901495]; bisphenol A [PMID 28628672, 29275510, 33670352, 36232920]; butanal [PMID 26079696]; calcitriol [PMID 21592394]; cisplatin [PMID 27392435]; dexamethasone [PMID 28628672]; dicrotophos [PMID 28302478]; disodium selenite [PMID 18175754]; doxorubicin [PMID 29803840]; folic acid [PMID 21867686]; hydralazine [PMID 17183730]; indometacin [PMID 28628672]; paracetamol [PMID 22230336]; permethrin [PMID 37047231]; silicon dioxide [PMID 25895662]; sunitinib [PMID 31533062]; testosterone [PMID 21592394]; valproic acid [PMID 17183730].
DBF4B is in a complex with RORA.